Pathway figure: Diet, microorganisms and their metabolites, and colon cancer
Paper: Diet, microorganisms and their metabolites, and colon cancer. Stephen J. D. O’Keefe. Nat Rev Gastroenterol Hepatol. 2016 Dec;13(12):691-706. PMC6312102, F3
Automatic matches of the figure's words to Homo sapiens gene names (unchecked): HM13

Caption: Through the process of fermentation, these metabolic pathways culminate with the production and release of the major short-chain fatty acids (acetate, propionate and butyrate) and phytochemicals from plant cell walls. Note that there are two microbial enzymes that are responsible for the final synthesis of butyrate, namely butyryl-CoA transferase (dominant, formed by a variety of genera and species) and butyrate kinase (favoured in proteolytic fermentation). Also shown is the pathway for converting the amino acid lysine into butyrate, which also generates ammonia. The main propionate production pathway is the succinate pathway. Bacterial species found to use certain pathways are shown but are not exhaustive. The asterix indicates species shown to use lactate to form butyrate.
